Organism: Homo sapiens
Source: Lambert2018, tfcat annot

Members (3):
PCGF6, SMARCD2, TAF6L

Category: TF Gene Candidate;TF PPI;Transcription Regulatory Activity: heterochromatin interaction/binding